ModelSEED model template for Gram-negative bacteria, version 7. Each reaction is followed by the functional roles that bring it into a model.

S-Adenosyl-L-methionine + 2 H+ + Cobalt-precorrin 2 <=> S-Adenosyl-homocysteine + Cobalt-precorrin 3 (rxn04046; conditional)
  requires: Cobalt-precorrin-2 C(20)-methyltransferase (EC 2.1.1.151)
NADP + S-(Hydroxymethyl)glutathione <=> NADPH + H+ + S-Formylglutathione (rxn04938; conditional)
  requires: S-(hydroxymethyl)glutathione dehydrogenase (EC 1.1.1.284)
S-Adenosyl-L-methionine + UroporphyrinogenIII <=> S-Adenosyl-homocysteine + H+ + Precorrin 1 (rxn05005; conditional)
  requires: Uroporphyrinogen-III methyltransferase (EC 2.1.1.107)
S-Adenosyl-L-methionine + Precorrin 1 <=> S-Adenosyl-homocysteine + Precorrin 2 (rxn05006; conditional)
  requires: Uroporphyrinogen-III methyltransferase (EC 2.1.1.107)
ATP + CoA + fa1 => PPi + AMP + fa1coa (rxn05247; conditional)
  requires: Long-chain-fatty-acid--CoA ligase (EC 6.2.1.3)
ATP + CoA + fa4 => PPi + AMP + fa4coa (rxn05248; conditional)
  requires: Long-chain-fatty-acid--CoA ligase (EC 6.2.1.3)
ATP + CoA + fa3 => PPi + AMP + fa3coa (rxn05249; conditional)
  requires: Long-chain-fatty-acid--CoA ligase (EC 6.2.1.3)
ATP + CoA + fa6 => PPi + AMP + fa6coa (rxn05250; conditional)
  requires: Long-chain-fatty-acid--CoA ligase (EC 6.2.1.3)
ATP + CoA + fa12 => PPi + AMP + fa12coa (rxn05251; conditional)
  requires: Long-chain-fatty-acid--CoA ligase (EC 6.2.1.3)
ATP + CoA + fa11 => PPi + AMP + fa11coa (rxn05252; conditional)
  requires: Long-chain-fatty-acid--CoA ligase (EC 6.2.1.3)
ATP + CoA + Myristic acid => PPi + AMP + H+ + Myristoyl-CoA (rxn05736; conditional)
  requires: Long-chain-fatty-acid--CoA ligase (EC 6.2.1.3)
S-Adenosyl-L-methionine + S + Dethiobiotin => L-Methionine + H+ + BIOT + 5'-Deoxyadenosine (rxn08180; conditional)
H2O [cytosol] + ATP [cytosol] + BIOT [extracellular] => ADP [cytosol] + Phosphate [cytosol] + H+ [cytosol] + BIOT [cytosol] (rxn05223; conditional)
  requires: Substrate-specific component BioY of biotin ECF transporter AND Transmembrane component BioN of energizing module of biotin ECF transporter AND ATPase component BioM of energizing module of biotin ECF transporter
3 Fumarate + ProtoporphyrinogenIX <=> 3 Succinate + Protoporphyrin (rxn09180; conditional)
  requires: Protoporphyrinogen IX oxidase, oxygen-independent, HemG (EC 1.3.-.-) OR Protoporphyrinogen IX oxidase, oxygen-independent, HemG
ATP + CoA + octadecenoate => PPi + AMP + Octadecenoyl-CoA (rxn09448; conditional)
  requires: Long-chain-fatty-acid--CoA ligase (EC 6.2.1.3)
ATP + CoA + ocdca => PPi + AMP + H+ + strcoa (rxn09449; conditional)
  requires: Long-chain-fatty-acid--CoA ligase (EC 6.2.1.3)
ATP + CoA + hexadecenoate => PPi + AMP + Hexadecenoyl-CoA (rxn09450; conditional)
  requires: Long-chain-fatty-acid--CoA ligase (EC 6.2.1.3)
H2O + 2 ATP + 2 L-Glutamine + Hydrogenobyrinate => 2 ADP + PPi + 2 L-Glutamate + H+ + Hydrogenobyrinate diamide (rxn11544; conditional)
  requires: Cobyrinic acid A,C-diamide synthase
ATP + L-Glutamate + 10-Formyltetrahydrofolate => ADP + Phosphate + H+ + 10-Formyl-THF-L-glutamate (rxn01210; conditional)
  requires: Folylpolyglutamate synthase (EC 6.3.2.17) AND Dihydrofolate synthase (EC 6.3.2.12)
0.5 O2 + H+ + Precorrin 3A => Precorrin 3B (rxn11545; conditional)
  requires: Cobalamin biosynthesis protein CobG
H2O + NAD + Mg-Protoporphyrin IX 13-monomethyl ester <=> NADH + H+ + 13(1)-Hydroxy-Mg-protoporphyrin IX 13-monomethyl ester (rxn11940; conditional)
  requires: Mg-protoporphyrin IX monomethyl ester oxidative cyclase (anaerobic) (EC 1.14.13.81)
NAD + 13(1)-Hydroxy-Mg-protoporphyrin IX 13-monomethyl ester <=> NADH + H+ + 13(1)-Oxo-Mg-protoporphyrin IX 13-monomethyl ester (rxn11941; conditional)
  requires: Mg-protoporphyrin IX monomethyl ester oxidative cyclase (anaerobic) (EC 1.14.13.81)
NAD + 13(1)-Oxo-Mg-protoporphyrin IX 13-monomethyl ester <=> NADH + 2 H+ + Divinylprotochlorophyllide (rxn11942; conditional)
  requires: Mg-protoporphyrin IX monomethyl ester oxidative cyclase (anaerobic) (EC 1.14.13.81)
H2O [cytosol] + ATP [cytosol] + Vitamin B12 [extracellular] => ADP [cytosol] + Phosphate [cytosol] + H+ [cytosol] + Vitamin B12 [cytosol] (rxn05187; conditional)
  requires: Vitamin B12 ABC transporter, permease component BtuC AND Vitamin B12 ABC transporter, ATPase component BtuD AND Vitamin B12 ABC transporter, B12-binding component BtuF AND Vitamin B12 ABC transporter, ATP-binding protein BtuD AND Vitamin B12 ABC transporter, permease protein BtuC AND Vitamin B12 ABC transporter, substrate-binding protein BtuF
H2O [cytosol] + ATP [cytosol] + Vitamin B12r [extracellular] => ADP [cytosol] + Phosphate [cytosol] + H+ [cytosol] + Vitamin B12r [cytosol] (rxn05515; conditional)
  requires: Vitamin B12 ABC transporter, ATPase component BtuD AND Vitamin B12 ABC transporter, permease component BtuC AND Vitamin B12 ABC transporter, B12-binding component BtuF

The pathway above is Cofactors, Vitamins, Prosthetic Groups, Pigments.